2-Oxo-glutaric acid + L-Leucine = L-Glutamic acid + 4-Methyl-2-oxo-pentanoic acid ( Valine,Leucine and Isoleucine degradation )

Organism: Homo sapiens
Source: INOH (Pathway Commons 12) MI0032792

Steps:

Step 1: Transference
Equation: 2-Oxo-glutaric acid + L-Leucine <=> L-Glutamic acid + 4-Methyl-2-oxo-pentanoic acid
Takes place in: cell
Catalyst: BCAT2 | BCAT1

Members (2): BCAT1, BCAT2